Transcription factor: HOXA5 (homeobox A5)
Species: Homo sapiens
Database: TRRUST v2
Content: regulatory links found by sentence-based text mining and checked by hand

Activated targets (3):
- ARHGEF1 (Rho guanine nucleotide exchange factor 1): PMID 17379095
- PGR (progesterone receptor): PMID 10875927
- PTN (pleiotrophin): PMID 15757903

Targets, direction not stated (1):
- TH (tyrosine hydroxylase): PMID 12670698
